Drug: Ligustrum fruit (Non-JPS)
KEGG drug D11949

Properties:
- Source: Ligustrum lucidum Ligustrum japonicum
- Component: Mannitol, Oleanolic acid

Efficacy:
- Analeptic, Cardiotonic, Diuretic, Laxative

Classification:
- Risk category of Japanese OTC drugs > Third-class OTC drugs > Crude drugs > Ligustrum lucidum fruit
- Crude drugs > Dicot plants: asterids > Oleaceae (olive family)
- Drugs listed in the Japanese Pharmacopoeia > Crude drugs (non-JPS)

Comment:
- Oleaceae (olive family) Ligustrum lucidum or Ligustrum japonicum fruit

Cross-references:
- PubChem: 497620362
